Pathway figure: Downstream molecules and effects following DNA damage due to ionizing radiation
Paper: Radioprotective agents to prevent cellular damage due to ionizing radiation. Tyler A. Smith, et al. J Transl Med. 2017;15:232. PMC5680756, F2
Automatic matches of the figure's words to Homo sapiens gene names (unchecked): CHEK2, TP53, TP63, TP73, ATM, RXFP2, BRCA1, BRCA2

Caption: Downstream molecules and effects following DNA damage due to ionizing radiation. Ionizing radiation causes damage to DNA both directly and indirectly. Indirect damage occurs through the radiation-associated formation of free radicals. Double-stranded breaks (DSBs) are the most common form of DNA damage associated with ionizing radiation. After DSBs are generated, a cascade of enzymatic processes is triggered to allow for DNA repair or to induce apoptosis. This process includes the activation of p53 and the induction of cell cycle arrest. If the damage exceeds the cell’s ability to repair itself, either apoptosis or necrosis will occur. Alternatively, there are two common mechanisms of DSB repair: Non-homologous end joining and homologous recombination. In homologous recombination, the enzymes BRCA 1 and BRCA 2 are activated and initiate repair. If repair is successful, the cell cycle can resume. If homologous recombination is unsuccessful the cell will likely undergo apoptosis. Importantly, failure of these processes in the setting of significant mutations in cell cycle regulation or the apoptotic pathway can lead to carcinogenic transformation. In non-homologous end joining, as the name suggests, non-homologous ends are joined together to mitigate DNA damage. This can lead to significant mutations in cell cycle regulation and result in carcinogenic transformation
